Automatic matches of the figure's words to Homo sapiens gene names (unchecked): PBRM1, PRMT6, TAF12, NCOR1, WDR5, SETD1A, YEATS4, RBBP4, KDM6B, KDM1A, KAT6B, BRD8, KDM5C, SMARCD2, ELP1, RCOR1, SMARCA4, ARID1B, SMARCC1, KDM2A, GATAD2A, SMARCA2, MTA2, CHD3, SMARCE1, MTA1, CHD4, TBL1XR1, BRD1, H2AZ2, ARID2, MYH11, TRRAP, CDC42, COPRS, CALM3, CALM2, ENY2, PAK1, RHO, DPY30, SAP130, MYH9, SUPT20H, CALM1, HCFC1, OGT, MORF4L2, CARM1, SMARCB1, KAT5, SMARCC2, DNMT3A, NCOR2, TBL1X, H2AX, SGF29, MBD3, PAK3, SMARCD1, BRMS1, SAP30, HDAC1, PAK2, MYL6, MYL9

Caption: Cnetplot of enriched pathways of DRPs identified through REACTOME analysis. The REACTOME analysis revealed that the primary enriched pathways of DRPs included Chromatin modifying enzymes and RHO GTPases activating PAKs. The cnetplot visually depicts these enriched pathways
Paper: LC–MS-based quantitation of proteomic changes induced by Norcantharidin in MTB-Treated macrophages. Yi-Lin Wu, et al. Proteome Sci. 2024;22(NA). PMC11619108, F2
Pathway figure: Cnetplot of enriched pathways of DRPs identified through REACTOME analysis
